Data on one enzyme class from the literature (BRENDA)
Substrates and products in Haliotis sp.: fucoidan + H2O -> sulfated alpha-L-fucooligosaccharides (fucoidan from Fucus gardneri. The fucoidanase hydrolyzes fucoidan without desulfation to form oligosaccharides ranging from 10 to 2 fucose units plus the monosaccharide, fucose. Fucose can not be detected until late in the hydrolysis period, and sulfate release is not detectable during the first 4 hours of fucoidanase action) [Thanassi 1967]; no degradation of 4-nitrophenyl-L-fucoside or blood group substance [Thanassi 1967]
Metals and ions in Haliotis sp.: MgSO4 (0.01 M, 1.2fold activation) [Thanassi 1967]
Activators (+) in Haliotis sp.: cysteine (0.01 M, 1.05fold activation) [Thanassi 1967]; N-ethylmaleimide (0.01 M, 1.4fold activation) [Thanassi 1967]
Inhibitors (-) in Haliotis sp.: AgNO3 (0.001 M, 58% loss of activity) [Thanassi 1967]; cysteine (0.001 M, 7% loss of activity) [Thanassi 1967]; EDTA (0.02 M, 22% loss of activity) [Thanassi 1967]; HgCl2 (0.001 M, 80% loss of activity) [Thanassi 1967]; MnCl2 (0.001, 24% loss of activity) [Thanassi 1967]
Source tissue in Haliotis sp.: hepatopancreas [Thanassi 1967]
pH optimum in Haliotis sp.: 5.4 (citrate buffer, phosphate buffer, or citrate phosphate) [Thanassi 1967]
pH range in Haliotis sp.: 4.5-6.5 (pH 4.5: about 75% of maximal activity, pH 6.5: about 40% of maximal activity) [Thanassi 1967]
Temperature optimum in Haliotis sp.: 38 °C [Thanassi 1967]
Temperature range in Haliotis sp.: 25-50 °C (25°C: about 30% of maximal activity, 50°C: about 80% of maximal activity) [Thanassi 1967]
pH stability in Haliotis sp.: 4 (30 min at room temperature, 60% loss of activity) [Thanassi 1967]; 5-8.5 (30 min at room temperature, stable) [Thanassi 1967]; 9 (30 min at room temperature, 60% loss of activity) [Thanassi 1967]
Thermal stability in Haliotis sp.: 50 °C (5 min, 15% loss of activity) [Thanassi 1967]
Purification in Haliotis sp.: partial [Thanassi 1967]

Enzyme: EC 3.2.1.211: endo-(1->3)-fucoidanase.
Protein in Haliotis sp.: studied in [Thanassi 1967]

References:
[Thanassi 1967] Thanassi, N.M.; Nakada, H.I. Enzymic degradation of fucoidan by enzymes from the hepatopancreas of abalone, Halotus species (1967), Arch. Biochem. Biophys., 118, 172-177 .